MNXR106830: coenzyme A:glutathione-disulfide oxidoreductase

Reaction: glutathione disulfide + CoA = CoA-glutathione + glutathione
Mass and charge balanced.
EC numbers: 1.8.4.3 (glutathione--CoA-glutathione transhydrogenase)

The same reaction in each source database:
- KEGG R01111 (coenzyme A:glutathione-disulfide oxidoreductase): CoA + Glutathione disulfide <=> CoA-glutathione + Glutathione
- MetaCyc 1.8.4.3-RXN: glutathione disulfide + coenzyme A = glutathione + CoA-glutathione mixed disulfide
- Rhea 13125: glutathione disulfide + CoA = CoA-glutathione + glutathione
- ModelSEED rxn00824 (coenzyme A:glutathione-disulfide oxidoreductase; CoA:glutathione-disulfide oxidoreductase; R01111; coenzyme A:oxidized-glutathione oxidoreductase; glutathione coenzyme A-glutathione transhydrogenase; glutathione-CoA-glutathione transhydrogenase; glutathione-coenzyme A glutathione disulfide transhydrogenase; glutathione:coenzyme A-glutathione transhydrogenase): CoA + Oxidized glutathione = GSH + CoA-glutathione
